Pathway: 7-cyano-7-deazaguanine biosynthesis
Organism: Pseudomonas putida (Arthrobacter siderocapsulatus)

Class: Purine metabolism

Member: 7-cyano-7-deazaguanine synthase, gene queC, UniProt Q9WWW8, EC 6.3.4.20
  7-carboxy-7-carbaguanine + NH4(+) + 2 ATP => 7-cyano-7-carbaguanine + 2 AMP + 2 diphosphate + 2 H(+) [RHEA:27982]
  7-carboxy-7-carbaguanine + ATP + H(+) => 7-carboxyadenylyl-7-carbaguanine + diphosphate [RHEA:85175]
  7-carboxyadenylyl-7-carbaguanine + NH4(+) => 7-amido-7-carbaguanine + AMP + 2 H(+) [RHEA:85179]
  7-amido-7-carbaguanine + ATP => 7-iminomethyladenylyl-7-carbaguanine + diphosphate [RHEA:85183]
  7-iminomethyladenylyl-7-carbaguanine => 7-cyano-7-carbaguanine + AMP + H(+) [RHEA:85187]
  Cofactors: Zn(2+)
  Evidence for the pathway: by sequence model
